Candidate Homo sapiens genes, from OCR of the figure and alias matching: CBFB, RUNX1, BMP7, SMAD5, RUNX2, CTNNB1

Caption: The structure and function of kartogenin. A) Schematic diagram of synthesis and decomposition of kartogenin. kartogenin can be synthesized through the chemical reaction of 4-aminobiphenyl and phthalic anhydride, and hydrolyzed into 4-aminobiphenyl and phthalic acid. B) Signaling pathways and cell receptors of kartogenin involved in regenerative medicine. Each arrow indicates a specific signaling pathway or tissue engineering.
Paper: Kartogenin delivery systems for biomedical therapeutics and regenerative medicine. Peixing Chen, et al. Drug Deliv. 2023 Sep 4;30(1):2254519. PMC10478613, F2
Pathway figure: Structure and function of kartogenin
